Low and high doses of fenofibrate on protein, amino acid, and energy metabolism in rat
Effects of low and high doses of fenofibrate on protein, amino acid, and energy metabolism in rat. Milan Holeček, et al. Int J Exp Pathol. 2020 Oct;101(5):171-182. PMC7495799, F4

Role of amino acids in carnitine synthesis. Please note that lysine and methionine are the precursors for carnitine; glycine is generated in the pathway of carnitine synthesis. TML, N6‐trimethyllysine; HTML, 3‐hydroxy‐N6‐trimethyllysine; TMABA, 4‐N‐trimethylaminobutyraldehyde; SAM, S‐adenosylmethionine; SAHC, S‐adenosylhomocysteine
